Organism: Candida albicans SC5314
Source: YEASTRACT+ (part 1 of 2)
Targets: 2496 genes: 0 with DNA binding evidence, 2496 with expression evidence, 0 with both
Sign: positive means that the factor raises the gene's expression

Microarray analysis - WT vs TF Deletion (indirect evidence; PMID 21512583). Strain SC5314. Condition: Yeast cells grown in YPD at 30°C overnight, then diluted to an OD600 of 0.2 in fresh YPD and incubated at 30°C for approximately 4 h. Then used to infect reconstituted human oral epithelium (RHE) for 24h at 37°C and 5% CO2. Transcription factor gene deletion. Genes positively regulated (422):
AAF1, ABP140, ADE2, ADE6, ADH4, ADP1, AGE2, AGP2, AHP1, ALK2, ALP1, ALS2, APE2, AQY1, ARC40, ARG5,6, ARO3, ARX1, ASC1, ASF1, ASR1, ASR2, ATO2, ATO9, BMT6,
BRN1, C1_01900C_A, C1_02370C_A, MNN43, C1_03050W_A, C1_03180W_A, C1_03260W_A, C1_03460C_A, C1_03790C_A, C1_04180W_A, C1_04790W_A, C1_04860W_A, C1_05250W_A, C1_06190C_A, C1_06320W_A, C1_06500W_A, C1_06860W_A, C1_07490C_A, C1_07790C_A, C1_07950C_A, C1_08110W_A, C1_08710W_A, C1_09040C_A, C1_09710C_A, C1_10190W_A,
C1_10910C_A, C1_10920W_A, C1_10950C_A, C1_11080W_A, C1_11270W_A, C1_11300C_A, C1_11720W_A, C1_11930W_A, C1_12720C_A, C1_13820C_A, C1_14020W_A, C1_14030W_A, C1_14080W_A, C1_14250C_A, C1_14470W_A, C1_14480W_A, C1_14520W_A, C1_14580C_A, C2_00550W_A, C2_00630C_A, C2_00700W_A, C2_00840W_A, C2_00920W_A, C2_01240C_A, C2_01420C_A,
C2_01500W_A, C2_02110C_A, C2_02490C_A, C2_02520W_A, C2_02580W_A, C2_02630W_A, C2_02700C_A, ERI1, C2_03000C_A, MNN42, C2_04120C_A, C2_05220C_A, C2_05640W_A, OSH4, C2_05750W_A, C2_05840W_A, C2_05960C_A, C2_06200C_A, C2_06520C_A, C2_07240C_A, C2_07360W_A, C2_07740W_A, C2_07920W_A, C2_08380C_A, C2_08750W_A,
C2_10020C_A, ECS1, MIG2, C2_10670W_A, C2_10790C_A, C2_10820C_A, C2_10850C_A, C2_10860C_A, C3_00120W_A, C3_00400C_A, C3_00570C_A, C3_00730W_A, C3_01050C_A, C3_01210C_A, C3_01230C_A, C3_01310W_A, C3_01560W_A, C3_02020W_A, C3_02030W_A, C3_02140C_A, C3_02350W_A, C3_02630C_A, C3_02870C_A, C3_02910W_A, C3_03670W_A,
C3_03860W_A, C3_04230W_A, SNU13, C3_04510W_A, C3_04690C_A, C3_05080W_A, C3_05330C_A, C3_05940C_A, C3_06370C_A, C3_06950W_A, C3_07330W_A, C3_07460W_A, C3_07670W_A, C3_07690C_A, C3_07700W_A, VMA6, C4_00210W_A, C4_00470C_A, C4_00690C_A, C4_02090C_A, C4_02240C_A, C4_02430W_A, C4_03040W_A, C4_03740W_A, C4_04810C_A,
C4_04820C_A, C4_05230C_A, C4_05360C_A, C4_05730W_A, C4_05810W_A, C4_05850C_A, C4_06150C_A, C4_06210C_A, C4_06420W_A, C4_06790W_A, C5_00390C_A, C5_00810C_A, C5_02130W_A, C5_03550W_A, C5_04980W_A, C6_00170C_A, C6_00290W_A, C6_00760W_A, C6_02530C_A, C6_02960W_A, C6_03290W_A, C7_00270W_A, C7_00330C_A, CTR9, C7_00680W_A,
C7_00910C_A, C7_01030C_A, C7_01210C_A, C7_01490W_A, C7_02160W_A, C7_02340C_A, C7_03140W_A, C7_03850W_A, C7_04090C_A, C7_04140C_A, CDC13, CFL5, CGT1, CHT3, CIC1, CMK1, CPR6, CR_00710C_A, CR_01090W_A, CR_01570W_A, CR_01780W_A, CR_02420W_A, CR_03160W_A, CR_03440W_A, CR_04160C_A,
CR_04230W_A, CR_04300W_A, CR_04330W_A, CR_04460C_A, CR_04560C_A, CR_05580C_A, CR_05680C_A, CR_06530W_A, CR_06550C_A, CR_07030C_A, CR_08330W_A, CR_08500W_A, CR_08550W_A, CR_08940W_A, CR_08980C_A, CR_09050C_A, CR_09740W_A, CR_09800C_A, CR_09990W_A, CR_10170C_A, CR_10230W_A, CR_10470C_A, CST5, CTA3, CTF8,
CWT1, CYS3, CYS4, DAG7, DBF4, DBP7, DCP2, DIM1, DIP2, DPM2, EBP7, ECM1, ECM3, EGD2, EPL1, ERB1, EXO1, FAD3, FAV3, FCR1, FDH3, FGR22, FGR41, FGR42, FMP45,
FRS1, FTH1, GAL4, GCD2, GDS1, GIM5, GLN1, GOR1, GPD2, GST2, GZF3, HAP43, HAS1, HBR3, HCA4, HCR1, HET1, HGT10, HGT17, HGT19, HGT9, HIS4, HIS7, HLJ1, HOS3,
IAH1, IFD3, ILV1, IMP4, IRS4, KEM1, LEU4, LIP2, LIP3, LYS22, MCM3, MDG1, MDH1-3, MET14, MEX67, MPH1, MPP10, MRT4, MRV8, MSS116, MTG1, MTR2, MTW1, MXR1, NBP2,
NCE103, NDT80, NIP7, NOC2, NOC4, NOG1, NOG2, NOP4, NOP8, NOT3, NRG1, OCA1, OGG1, PAN6, PDE2, PDR17, PGA14, PGA50, PGA52, PGA7, PHO113, PHR2, PIN4, PLB4.5, POL1,
POL32, POP3, PRN1, PRS1, PTR22, PUS4, RAD14, RAD2, RAD23, RAD3, RAS2, RBE1, RBT5, RFC2, RGS2, RGT1, RHD1, RHD3, RIM8, RIO2, RLM1, RNR3, ROA1, RPA135, RPF1,
RPG1A, RPL11, RPL12, RPL14, RPL19A, RPL25, RPL40B, RPL82, RPP1, RPS18, RPS21, RPS27, RTA2, SAC3, SAM50, SAP7, SAP99, SAS10, SCL1, SDA1, SEC3, SER1, SFP1, SGT2, SIM1,
SIN3, SIT1, SLF1, SLU7, SOU1, SOU2, SRP40, SSF1, SSN6, SSU72, STP1, SUI2, SUI3, SWD1, SWI4, SWR1, TFG1, THI6, TIF35, TKL1, TPT1, TRM1, TRM9, TSC2, TSR1,
TSR2, UGA2, UTP18, UTP21, UTP4, UTP5, UTP8, UTP9, WOR2, WRS1, XOG1, YAF9, YBL053, YCP4, YOX1, YWP1, ZFU2, ZPR1, ZUO1, tE(UUC)8mt, tH(GUG)5mt, tI(GAU)1mt

Microarray analysis - WT vs TF Deletion (indirect evidence; PMID 21512583). Strain SC5314. Condition: Grown on plastic in RPMI1640 medium at 37°C, 5% CO2 for 12h. Transcription factor gene deletion. Genes negatively regulated (772):
AAH1, ACC1, ADAEC, ADE1, ADE2, ADE6, VIP1, AGP2, AHP1, AIP2, ALK2, ALK8, ALS2, APT1, AQY1, ARA1, ARE2, ARG83, ARO2, ARX1, ASM3, ASR1, ASR2, ATO5, BMS1,
BMT4, BRO1, BUD16, BUD5, C1_00100C_A, C1_00160C_A, C1_00270W_A, C1_00310W_A, GAC1, C1_01150C_A, C1_01160C_A, C1_01530C_A, C1_01820C_A, C1_02210W_A, C1_02330C_A, C1_02450C_A, C1_02850W_A, C1_03240W_A, C1_03360W_A, C1_03370W_A, C1_03400W_A, C1_03460C_A, C1_03470C_A, C1_03830C_A, IFD1,
C1_04040C_A, REC8, C1_05330C_A, C1_05360C_A, C1_05450W_A, C1_05520W_A, C1_05540C_A, C1_05660C_A, C1_06200W_A, C1_06220C_A, C1_06350W_A, C1_06540C_A, C1_06670W_A, C1_06720C_A, C1_06800W_A, C1_06890C_A, C1_06910C_A, C1_07010W_A, C1_07210C_A, C1_07860W_A, C1_07960W_A, OSH2, C1_08240C_A, C1_09000W_A, C1_09040C_A,
C1_09280W_A, C1_09390W_A, C1_09610W_A, C1_09700W_A, C1_09710C_A, C1_09780C_A, C1_10110W_A, C1_10170W_A, C1_10320W_A, C1_10330C_A, C1_10410W_A, C1_10440W_A, C1_10620W_A, C1_10710C_A, C1_10880W_A, C1_10950C_A, C1_10970W_A, C1_11080W_A, C1_11100W_A, C1_11200W_A, C1_11560C_A, C1_11800C_A, C1_11910W_A, C1_11930W_A, C1_12110C_A,
C1_12330W_A, C1_12350W_A, C1_12440W_A, C1_12680W_A, C1_12870C_A, C1_12950W_A, C1_13030C_A, C1_13260W_A, C1_13330C_A, C1_13490C_A, C1_13750C_A, C1_13820C_A, C1_14050C_A, C1_14080W_A, C1_14180W_A, AEP3, LSM5, CIS301, C2_00110W_A, C2_00410C_A, C2_00540W_A, C2_00810C_A, C2_01070W_A, C2_01160W_A, C2_01460C_A,
C2_02420C_A, C2_02580W_A, C2_02630W_A, ECS3, C2_03020C_A, C2_03110W_A, C2_03170W_A, C2_03830W_A, C2_03910C_A, C2_04080W_A, C2_04120C_A, C2_04130W_A, C2_04520C_A, C2_04570W_A, C2_04750W_A, C2_04820W_A, C2_05080C_A, C2_05270W_A, C2_05390C_A, C2_05520W_A, C2_05640W_A, C2_05670C_A, C2_05830C_A, C2_05840W_A, C2_05910W_A,
C2_05960C_A, PPX1, C2_06430C_A, C2_06780C_A, C2_06790W_A, C2_06890C_A, C2_06930C_A, C2_06950C_A, C2_07020C_A, C2_07040W_A, C2_07110C_A, C2_07240C_A, C2_07290W_A, C2_07440C_A, C2_07610C_A, C2_07760W_A, C2_07980W_A, C2_08160C_A, C2_08180C_A, C2_08580W_A, C2_08700C_A, C2_08830W_A, FPK1, C2_09030W_A, PPR11,
C2_09420W_A, C2_09500W_A, C2_09570C_A, C2_09660W_A, C2_09820W_A, C2_10670W_A, C2_10730W_A, C2_10740C_A, C2_10810W_A, C3_00210C_A, C3_00410C_A, C3_00420W_A, C3_00660W_A, C3_00830C_A, NDU1, C3_01340W_A, C3_01430W_A, C3_01440C_A, C3_01510W_A, C3_01560W_A, C3_01660W_A, C3_01780C_A, C3_01900C_A, C3_01950C_A, C3_02020W_A,
C3_02040C_A, C3_02060W_A, C3_02140C_A, C3_02180C_A, C3_02350W_A, C3_02570W_A, C3_03020W_A, C3_03070W_A, C3_03410C_A, C3_03510C_A, C3_03680W_A, C3_03980C_A, C3_04370C_A, SNU13, C3_04510W_A, C3_04730C_A, C3_05140C_A, C3_05150W_A, C3_05160C_A, C3_05320W_A, C3_05460W_A, C3_06150W_A, C3_06370C_A, C3_06560W_A, C3_06690C_A,
C3_06830C_A, C3_07100C_A, C3_07290W_A, C3_07400W_A, C3_07580W_A, C3_07600W_A, RAD4, C3_07800C_A, C4_00030C_A, C4_01020C_A, C4_01130C_A, TAP42, C4_02260C_A, C4_02520C_A, C4_02850W_A, C4_03050C_A, DNF3, C4_03150W_A, C4_03170W_A, C4_03190W_A, C4_03700W_A, C4_03720C_A, C4_03830W_A, C4_04240C_A, C4_04500C_A,
C4_04510W_A, C4_04720W_A, C4_04800W_A, C4_04950W_A, C4_05010W_A, C4_05180C_A, C4_05230C_A, C4_05330C_A, C4_05400C_A, C4_05590W_A, C4_05650W_A, C4_05730W_A, C4_05740C_A, C4_05850C_A, C4_06210C_A, C4_06240W_A, C4_06290W_A, C4_06370C_A, C4_06710W_A, C4_06770W_A, C4_06790W_A, C4_06850C_A, C4_06950W_A, C4_06960W_A, MNN46,
C4_07010C_A, C4_07020C_A, C4_07040W_A, C5_01020C_A, C5_01110W_A, C5_01260W_A, C5_01430C_A, C5_01470C_A, C5_01560C_A, C5_01930W_A, C5_02070C_A, PRE4, C5_02280C_A, C5_02480W_A, C5_03150W_A, LSM7, C5_03490C_A, C5_03640W_A, C5_03740W_A, C5_03920C_A, C5_04360C_A, C5_04610W_A, C5_04920C_A, C5_04980W_A, C5_04990W_A,
C5_05070W_A, C5_05510C_A, C6_00290W_A, C6_00560W_A, C6_00930C_A, C6_01040C_A, C6_01420C_A, C6_01490C_A, C6_01620W_A, C6_01890C_A, CMI1, C6_02230W_A, C6_02380W_A, C6_02410W_A, C6_02430W_A, C6_02480W_A, C6_02530C_A, C6_02640C_A, C6_02690C_A, C6_02940C_A, C6_03110C_A, C6_03180C_A, C6_03390W_A, C6_03440W_A, C6_03620C_A,
C6_04370W_A, C6_04440C_A, C6_04530C_A, C7_00160C_A, C7_00330C_A, C7_00490C_A, C7_00680W_A, C7_00790W_A, C7_00910C_A, C7_01030C_A, C7_01210C_A, C7_01390W_A, C7_01670W_A, C7_02100W_A, C7_02220C_A, C7_02340C_A, C7_02430C_A, C7_03140W_A, C7_03200C_A, C7_03840W_A, C7_03850W_A, C7_03990C_A, C7_04090C_A, C7_04140C_A, C7_04210C_A,
C7_04280C_A, CAM1-1, CCC2, CDC39, CDC60, CEF3, CFL1, CFL2, CFL5, CHR1, CIC1, CLN3, CNH1, CNS1, CPA2, CPY1, CRZ1, CR_01380W_A, CR_01410C_A, CR_01530C_A, CR_01560W_A, CR_01600C_A, CR_01780W_A, CR_01810C_A, CR_01820W_A,
CR_01950W_A, CR_02030C_A, CR_02420W_A, CR_02440W_A, CR_02780W_A, CR_03230W_A, VHT1, CR_03310C_A, CR_03320C_A, CR_03440W_A, CR_03700C_A, CR_03710C_A, TAF12L, CR_03940W_A, CR_03960C_A, CR_04160C_A, CR_04170W_A, CR_04240C_A, CR_04500C_A, CR_04600W_A, CR_04920W_A, CR_06140W_A, CR_06250W_A, CR_06550C_A, CR_06770C_A,
CR_06820W_A, CR_06840W_A, CR_07080W_A, CR_07300W_A, CR_07310W_A, CR_07480W_A, CR_07500W_A, DBP6, CR_07910C_A, CR_08000C_A, CR_08500W_A, CR_08680C_A, CR_08940W_A, CR_09140C_A, CR_09410W_A, PRP4, CR_09490W_A, CR_09990W_A, CR_10000C_A, CR_10280W_A, CR_10470C_A, CR_10750C_A, CSH1, CSK1, CSP37,
CSR1, CTA7, CTP1, CWH8, CYP1, CZF1, DAC1, DAK2, DAL1, DAL4, DBP3, DBP7, DBP8, DIM1, DIP2, DOA4, DOT4, DPP1, DRS1, DUR1,2, EBP7, ECM1, EGD1, EHT1, EMP46,
ENA2, ENA21, ENP2, ERB1, ERF1, FAD2, FAD3, FCR1, FCY2, FCY21, FGR13, FGR14, FGR23, FGR50, FLC1, FMP45, FRE30, FRE7, FRE9, FTH1, FTR1, FUN12, GAD1, GAP2, GAP5,
GBP2, GCA1, GCD1, GCV1, GDA1, GDS1, GEA2, GIS2, GLN1, GLY1, GOR1, GPD1, GPD2, GRE2, GST2, GUS1, GUT2, GYP7, HAL22, HAP5, HAS1, HBR3, HCA4, HGH1, HGT10,
HGT12, HGT14, HGT17, HGT19, HMT1, HOM2, HPT1, HSP30, HXK2, HXT5, IDP1, IFD6, IFR2, ILV2, ILV5, IMH3, IML1, IMP4, JIP5, KNS1, KRE5, KRR1, KTI12, KTR2, LIP1,
LTV1, LYS144, LYS22, LYS4, MAK21, MAK5, MCM3, MCR1, MDN1, MDR1, MEC1, MEF2, MEX67, MIG1, MIR1, MIS12, MNN1, MNN14, MNN22, MNT3, MRR1, MRT4, MRV4, MSH3, MSI3,
MSN4, MSS116, MSU1, MTG2, MTO1, NAN1, NAP1, NCE103, NEP1, NHP2, NIP7, NOC2, NOC4, NOG1, NOG2, NOP1, NOP10, NOP13, NOP14, NOP4, NOP5, NOP6, NOP8, NPL4, NRG1,
NSA1, NSA2, NUP84, OFD1, OPT8, OPY2, ORF298, PAD1, PCL7, PDC2, PDE2, PES1, PET127, PFK26, PGA15, PGA42, PHO113, PHO81, PHO84, PIR32, PMT1, PNC1, PNG2, POL5, POL93,
POP3, PPR1, PPT2, PRC3, PRE6, PRN1, PRP3, PRP5, PRS5, PST2, PST3, PTH2, PUS7, PWP1, PWP2, QDR2, RAD16, RAD2, RBE1, RBR3, RBT7, RCK2, RCL1, REI1, RFX1,
RHD1, RHR2, RIB3, RIM9, RLP24, RME1, ROD1, RPA135, RPA34, RPC31, RPC40, RPD3, RPF1, RPF2, RPG1A, RPL10, RPL10A, RPL12, RPL13, RPL14, RPL16A, RPL17B, RPL20B, RPL24A, RPL27A,
RPL28, RPL29, RPL30, RPL32, RPL35, RPL38, RPL39, RPL42, RPL43A, RPL5, RPL6, RPL7, RPL9B, RPN10, RPN4, RPO26, RPS10, RPS12, RPS13, RPS14B, RPS19A, RPS21B, RPS22A, RPS23A, RPS25B,
RPS26A, RPS27A, RPS28B, RPS30, RPS4A, RPS9B, RRP15, RRP42, RRP6, RRP8, RRP9, RSM22, SAH1, SAL6, SAM4, SAP1, SAP30, SAP9, SAP98, SAP99, SAS10, SDA1, SDH4, SEN15, SEN2,
SER2, SER33, SET6, SFL1, SFP1, SGE1, SHM1, SHM2, SIK1, SIM1, SIN3, SIS1, SIT1, SKI2, SKN2, SMM1, SOU1, SPB1, SPE3, SPF1, SPT10, SST2, STE23, STP1, STR2,
SUP35, SUV3, TFS1, TIF, TIF3, TIF34, TIF5, TIM12, TNA1, TPK1, TPO3, TPT1, TRM2, TRY6, TSR1, TYE7, UBI3, UGA3, ULP1, URA2, URA3, URA7, UTP13, UTP18, UTP20,
UTP21, UTP22, UTP4, UTP5, UTP8, VAS1, VID21, WH11, WOR2, XOG1, XUT1, YMX6, YOR1, YST1, YTM1, YVH1, ZCF30, ZCF5, ZPR1, ZRT101, tT(UGU)3mt, C7_01770W_A

Microarray analysis - WT vs TF Deletion (indirect evidence; PMID 21512583). Strain SC5314. Condition: Yeast cells grown in YPD at 30°C overnight, then diluted to an OD600 of 0.2 in fresh YPD and incubated at 30°C for approximately 4 h. Then used to infect reconstituted human oral epithelium (RHE) for 12h at 37°C and 5% CO2. Transcription factor gene deletion. Genes negatively regulated (373):
AAT1, ABP2, ACC1, ACH1, ACO1, ACS1, ACT1, ADR1, AGE1, AIP2, ALA1, ALD5, ALD6, ALI1, ALS3, AMS1, ARD, ARF3, ARO9, ASR3, ATO1, ATP1, ATP14, ATP7, AYR2,
BCY1, BEM2, BMT5, C1_00190C_A, NAA25, C1_00410C_A, C1_01400C_A, C1_01460W_A, ATG5, C1_02490C_A, C1_03270W_A, C1_03410W_A, C1_03940W_A, C1_04040C_A, C1_04620W_A, REC8, C1_04800C_A, C1_04970W_A, C1_05660C_A, NAA20, C1_07160C_A, C1_07220W_A, C1_07590C_A, C1_07630W_A, C1_07980C_A,
C1_08470W_A, C1_08520C_A, C1_08900W_A, C1_09650W_A, C1_09700W_A, CUB1, C1_11050W_A, C1_11090C_A, C1_11110C_A, C1_11120C_A, C1_11320C_A, C1_11890W_A, C1_12140W_A, C1_12700W_A, C1_13750C_A, C2_00760C_A, C2_01660C_A, C2_01930C_A, ZRT3, C2_02390W_A, MUD2, C2_03410W_A, C2_03420C_A, C2_03700W_A, SKY2,
C2_07010W_A, C2_07430C_A, C2_07620W_A, C2_08330W_A, C2_08390W_A, C2_09780C_A, C2_09800C_A, C2_09810C_A, C2_10050W_A, UBP8, C3_01130C_A, C3_01170W_A, C3_01800C_A, C3_01820W_A, C3_01850W_A, C3_02290W_A, C3_02720W_A, C3_03190C_A, C3_04720C_A, C3_04840C_A, C3_04970C_A, C3_05300C_A, C3_05790C_A, C3_05990C_A, C3_06270C_A,
C3_06290W_A, DRS2, EVP1, C3_07540C_A, C3_07580W_A, C4_02400C_A, C4_02510W_A, MGM1, C4_03580W_A, C4_03750C_A, C4_03780C_A, C4_05440C_A, C5_00090C_A, C5_00400C_A, C5_00750C_A, C5_00760W_A, SRG1, C5_02680W_A, C5_03110C_A, C5_03260C_A, C5_03430W_A, C5_03560W_A, C5_03710C_A, C5_03770C_A, C5_03800W_A,
C5_03930C_A, C5_03980W_A, C5_04320C_A, C5_05250C_A, C5_05460C_A, SME1, C6_00560W_A, AIP5, C6_00920W_A, C6_02330W_A, C6_02930W_A, C6_03150C_A, C6_03300C_A, C6_03310W_A, C6_03520C_A, C6_03960W_A, C6_04080W_A, C6_04480C_A, C7_00340C_A, C7_00350C_A, MSC3, C7_01500W_A, C7_01600W_A, C7_01610W_A, C7_02310C_A,
C7_02930C_A, C7_03150W_A, C7_03280C_A, C7_03480W_A, C7_03660C_A, C7_03780C_A, C7_03820C_A, C7_04060W_A, C7_04080C_A, CAR2, CAT2, CBP1, CBR1, CCP1, CDC12, CDC37, CDG1, CDR11, CEK1, CGR1, CHC1, CHT2, CIT1, CLA4, CMK2,
COQ4, COQ5, COX4, CPH2, CR_00090C_A, CR_00160C_A, NGS1, CR_00220W_A, CR_00310C_A, CR_00460C_A, CR_00990W_A, CR_03260W_A, CR_04650W_A, CR_04880W_A, CR_05980W_A, CR_06320C_A, YBH3, CR_06990W_A, CR_07220C_A, CR_08500W_A, CR_08920W_A, CR_09070C_A, CR_09330C_A, UBC7, CR_09530C_A,
CR_09570W_A, CR_10130W_A, CR_10420W_A, CR_10800C_A, CSI2, CTM1, CTN3, CTR1, CWC22, CYT1, DAD3, DDR48, DFI1, DIP5, DLD1, DLH1, DPM3, DPP3, DUR7, DYN1, ECE1, ECM4, EHD3, EIF4E, ERG11,
ERG20, ERG4, ERV25, FAA21, FAB1, FAS1, FBP1, FDH1, FET33, FGR34, FOL1, FRE30, FRE7, FRP3, FUM11, FUM12, FZO1, GAD1, GAL10, GAP4, GDB1, GDE1, GDH2, GDI1, GFA1,
GLC3, GLN4, GPH1, GPX2, GRE3, GSY1, HGT13, HGT18, HSM3, HSP21, HWP1, HYR1, IDP2, IFF4, IHD1, IHD2, INT1, IQG1, IRO1, KEX2, KGD1, KSP1, LEU1, LIP7, MAC1,
MAK32, MAL2, MCR1, MDH1, MDM34, MED14, MED20, MED21, MKK2, MLC1, MNN15, MNN23, MNN24, MNT2, MODF, MRPL37, MSO1, NIP100, NMD5, NMT1, NUO2, NUP82, OCH1, OFR1, OPT4,
PAM16, PBS2, PCK1, PDK2, PET9, PEX12, PFK1, PGA17, PGA43, PGM2, PHB2, PKC1, PLB3, PLB4.5, POT1, POX1-3, PRO2, PSA2, PST1, PTC4, PTP3, PUF3, RCT1, RDI1, RFC52,
RIB3, RNH1, RPL10A, RPL37B, RPL42, RPN6, RPS21B, RPS5, SAR1, SCO1, SDS22, SEC21, SES1, SFH5, SFL2, SGA1, SHE3, SKP1, SLA2, SOD5, SPO7, SSO2, STE2, SUI1, SUR2,
TAZ1, TIM10, TIP20, TPM2, TPS1, TRK1, TUF1, UBI4, UCF1, UGP1, USO6, VMA10, VPS41, VTC4, XYL2, YHB1, YRB1, YTH1, ZCF31, ZCF39, ZNC1, tM(CAU)5mt, C1_13530W_A

Microarray analysis - WT vs TF Deletion (indirect evidence; PMID 21512583). Strain SC5314. Condition: Yeast cells grown in YPD at 30°C overnight, then diluted to an OD600 of 0.2 in fresh YPD and incubated at 30°C for approximately 4 h. Then used to infect reconstituted human oral epithelium (RHE) for 24h at 37°C and 5% CO2. Transcription factor gene deletion. Genes negatively regulated (496):
AAT1, ACC1, ACH1, ACO1, ACS1, ACT1, ADH5, ADR1, AGE1, AGO1, ALD5, ALG2, ALG7, ALI1, ALS3, AMS1, AOX2, APL4, ARD, ARO9, ARV1, ASR3, ATP1, AYR2, BEM1,
BEM2, BNI1, BUB3, BUD14, BUL1, C1_00630W_A, C1_00760W_A, C1_00860W_A, TRI1, C1_01210W_A, C1_01340C_A, C1_01630W_A, C1_01840C_A, C1_01950C_A, C1_02040C_A, C1_02320C_A, C1_02410C_A, C1_02650W_A, PMP5, C1_02730W_A, C1_03280W_A, SIP3, C1_03720C_A, RPN13, NEO1,

Regulon: DEF1 regulon
Systematic name: CR_09880W_A
Product: Def1p
